ATP6V1E1 (Homo sapiens): relations recorded in HumanCyc
Pathway Commons derived these pairs by rule from the database's reactions. Any PMIDs belong to those reactions, and may not test the pair.

ATP6V1E1 catalyses a step that follows the step catalysed by AK1 [PMID 40615, 9572882, 9916796, 10888887, 11912132, 17662945 and 3 more]; AK2 [PMID 9572882, 9916796, 10888887, 18157129, 18632794, 19113919]; AK3 [PMID 9572882, 9916796, 10888887, 18157129, 18632794, 19113919]; AK4 [PMID 9572882, 9916796, 10888887, 18157129, 18632794, 19113919]; AK5 [PMID 9572882, 9916796, 10215863, 10888887, 18157129, 18632794 and 1 more]; AK7 [PMID 9572882, 9916796, 10888887, 18157129, 18632794, 19113919]; AK8 [PMID 9572882, 9916796, 10888887, 18157129, 18632794, 19113919]; DNM1 [PMID 9572882, 9916796, 10888887, 18157129, 18632794, 19113919]; DNM1L [PMID 9572882, 9916796, 10888887, 18157129, 18632794, 19113919]; DNM2 [PMID 9572882, 9916796, 10888887, 18157129, 18632794, 19113919]; DNM3 [PMID 9572882, 9916796, 10888887, 18157129, 18632794, 19113919]; GUK1 [PMID 177353, 211390, 6248551, 8663313, 9572882, 9916796 and 5 more]; LHPP [PMID 9572882, 9916796, 10888887, 18157129, 18632794, 19113919]; LSG1 [PMID 9572882, 9916796, 10888887, 18157129, 18632794, 19113919]; MTG1 [PMID 9572882, 9916796, 10888887, 18157129, 18632794, 19113919]; NADK [PMID 9572882, 9916796, 10888887, 11594753, 18157129, 18632794 and 1 more]; NAXD [PMID 9572882, 9916796, 10888887, 18157129, 18632794, 19113919 and 1 more]; NME1 [PMID 9572882, 9916796, 9924799, 10224039, 10888887, 12628346 and 3 more]; NME2 [PMID 9572882, 9916796, 9924799, 10224039, 10888887, 12628346 and 3 more]; NME2P1 [PMID 9572882, 9916796, 10888887, 18157129, 18632794, 19113919]; NME3 [PMID 9572882, 9916796, 10224039, 10888887, 12628346, 18157129 and 2 more]; NME4 [PMID 9098850, 9572882, 9916796, 10224039, 10888887, 12628346 and 3 more]; NME5 [PMID 9572882, 9916796, 10224039, 10888887, 12628346, 18157129 and 2 more]; NME6 [PMID 9572882, 9916796, 10224039, 10888887, 12628346, 18157129 and 2 more]; NME7 [PMID 9572882, 9916796, 10224039, 10888887, 12628346, 18157129 and 2 more].
ATP6V1E1 catalyses a step that follows the step catalysed by NOCT [PMID 9572882, 9916796, 10888887, 18157129, 18632794, 19113919 and 1 more]; NTPCR [PMID 9572882, 9916796, 10888887, 17291528, 18157129, 18632794 and 1 more]; PPA1 [PMID 9572882, 9916796, 10888887, 18157129, 18632794, 19113919]; PPA2 [PMID 9572882, 9916796, 10888887, 18157129, 18632794, 19113919]; PRUNE1 [PMID 9572882, 9916796, 10888887, 18157129, 18632794, 19113919].
ATP6V1E1 catalyses a step that precedes the step catalysed by ADCY1 [PMID 9572882, 9916796, 10888887, 18157129, 18632794, 19113919]; ADCY10 [PMID 9572882, 9916796, 10888887, 18157129, 18632794, 19113919]; ADCY2 [PMID 9572882, 9916796, 10888887, 18157129, 18632794, 19113919]; ADCY3 [PMID 9572882, 9916796, 10888887, 18157129, 18632794, 19113919]; ADCY4 [PMID 9572882, 9916796, 10888887, 18157129, 18632794, 19113919]; ADCY5 [PMID 9572882, 9916796, 10888887, 18157129, 18632794, 19113919]; ADCY6 [PMID 9572882, 9916796, 10888887, 18157129, 18632794, 19113919]; ADCY7 [PMID 9572882, 9916796, 10888887, 18157129, 18632794, 19113919]; ADCY8 [PMID 9572882, 9916796, 10888887, 18157129, 18632794, 19113919]; ADCY9 [PMID 9572882, 9916796, 10888887, 18157129, 18632794, 19113919]; CGAS [PMID 9572882, 9916796, 10888887, 18157129, 18632794, 19113919 and 1 more]; ENTPD1 [PMID 8529670, 8955160, 9572882, 9916796, 10888887, 18157129 and 2 more]; ENTPD3 [PMID 9572882, 9916796, 10888887, 18157129, 18632794, 19113919]; ENTPD8 [PMID 9572882, 9916796, 10888887, 18157129, 18632794, 19113919]; NADK [PMID 9572882, 9916796, 10888887, 11594753, 18157129, 18632794 and 1 more]; NME1 [PMID 9572882, 9916796, 9924799, 10224039, 10888887, 12628346 and 3 more]; NME2 [PMID 9572882, 9916796, 9924799, 10224039, 10888887, 12628346 and 3 more]; NME2P1 [PMID 9572882, 9916796, 10888887, 18157129, 18632794, 19113919]; NME3 [PMID 9572882, 9916796, 10224039, 10888887, 12628346, 18157129 and 2 more]; NME4 [PMID 9098850, 9572882, 9916796, 10224039, 10888887, 12628346 and 3 more]; NME5 [PMID 9572882, 9916796, 10224039, 10888887, 12628346, 18157129 and 2 more]; NME6 [PMID 9572882, 9916796, 10224039, 10888887, 12628346, 18157129 and 2 more]; NME7 [PMID 9572882, 9916796, 10224039, 10888887, 12628346, 18157129 and 2 more]; OAS1 [PMID 3753689, 9572882, 9916796, 10888887, 18157129, 18632794 and 1 more]; OAS2 [PMID 3350819, 9572882, 9916796, 10888887, 18157129, 18632794 and 1 more].
ATP6V1E1 catalyses a step that precedes the step catalysed by OAS3 [PMID 3350819, 9572882, 9880533, 9916796, 10888887, 18157129 and 2 more].